Organism: Homo sapiens

Regulation collected from pathway and interaction resources:
1. Binding partners, no direction known: MATN1 [BioGRID, HINT, HPRD; PMID 11896063, 33961781]; MATN2 [HPRD, SPIKE; PMID 11896063, 16713569]

Intercellular roles and location: ecm, extracellular, secreted

Target: MATN4
Identifier: O95460
Protein name: Matrilin-4